AMP biosynthesis via salvage pathway in Burkholderia ambifaria (strain ATCC BAA-244 / DSM 16087 / CCUG 44356 / LMG 19182 / AMMD) (Burkholderia cepacia (strain AMMD))

Class: Purine metabolism

Sub-pathway: AMP from ADP
Step 1 of 1: Adenylate kinase, gene adk (Bamb_2596), UniProt Q0BCH1, EC 2.7.4.3
  AMP + ATP = 2 ADP [RHEA:12973]
  Location: Cytoplasm
  Evidence for the pathway: by sequence model

Sub-pathway: AMP from adenine
Step 1 of 1: Adenine phosphoribosyltransferase, gene apt (Bamb_2844), UniProt Q0BBS3, EC 2.4.2.7
  AMP + diphosphate = 5-phospho-alpha-D-ribose 1-diphosphate + adenine [RHEA:16609]
  Location: Cytoplasm
  Evidence for the pathway: by sequence model
